Curated chemical-gene interactions, Comparative Toxicogenomics Database
Organism: Sus scrofa

Interactions in context:
- Enkephalin, Ala(2)-MePhe(4)-Gly(5)- inhibits the reaction [OPRM1 protein affects the reaction [Potassium results in increased abundance of the compound]] (PMID 12031848)
- OPRM1 protein affects the reaction [Potassium results in increased abundance of the compound] (PMID 12031848)

Compound: Catecholamines (MeSH D002395)
